Protein: Syn1 (synapsin I)
Species: Rattus norvegicus
Database: PhosphoSitePlus regulatory sites
Protein type: Vesicle
UniProt: P09951

Modified sites with a known effect (11):
- S9 phosphorylation: NYLRRRLsDSNFMAN | domain Synapsin_N | function: activity, induced; intracellular localization | process: neural plasticity | PMID 14557263; 19896987; 23461423
- S62 phosphorylation: STAAPVAsPAAPSPG | process: neural plasticity; signaling pathway regulation | PMID 31493733; 33519375; 35723394
- S67 phosphorylation: VASPAAPsPGSSGGG | process: neural plasticity | PMID 33519375; 35723394
- Y301 phosphorylation: VVALTKTyATAEPFI | domain Synapsin_C | function: molecular association, regulation | protein binding: Src (induced); Fyn (induced) | note: increases interaction with synaptic vesicles and actin filaments | PMID 17400547; 20530578
- T337 phosphorylation: SVSGNWKtNTGSAML | domain Synapsin_C | function: molecular association, regulation; intracellular localization | process: neural plasticity; signaling pathway regulation | protein binding: SYP (disrupted) | note: regulating glutamate release | PMID 31148170
- T339 phosphorylation: SGNWKTNtGSAMLEQ | domain Synapsin_C | function: molecular association, regulation; intracellular localization | process: neural plasticity; signaling pathway regulation | protein binding: SYP (disrupted) | note: regulating glutamate release | PMID 31148170
- S551 phosphorylation: ARPPASPsPQRQAGP | function: intracellular localization | process: neural plasticity; exocytosis, inhibited; exocytosis, induced | PMID 19896987; 24743689; 24849359; 35723394
- T562 O-GlcNAc: QAGPPQAtRQASISG | function: phosphorylation | note: in the presnce of two GlcNAcs CaM Kinase II activity had a 66% increase in KM with no effect on Vmax or Kcat | PMID 10386995
- S566 phosphorylation: PQATRQAsISGPAPP | function: phosphorylation | note: in the presnce of two GlcNAcs CaM Kinase II activity had a 66% increase in KM with no effect on Vmax or Kcat | PMID 10386995
- S576 O-GlcNAc: GPAPPKVsGASPGGQ | function: phosphorylation | note: in the presnce of two GlcNAcs CaM Kinase II activity had a 66% increase in KM with no effect on Vmax or Kcat | PMID 10386995
- S603 phosphorylation: AGPIRQAsQAGPGPR | function: intracellular localization | PMID 19896987
